N-Acetylanthranilate (cpd03773) in ModelSEED biochemistry

formula C9H8NO3, charge -1, mass 178.0; SMILES CC(=O)Nc1ccccc1C(=O)[O-]; InChIKey QSACCXVHEVWNMX-UHFFFAOYSA-M

Synonyms: 2-(Acetylamino)-benzoic acid; 2-(acetylamino)-benzoate; 2-(acetylamino)benzoate; 2-acetamidobenzoate; N-Acetylanthranilic acid; N-acetylanthranilic acid

KEGG C06332; MetaCyc N-ACETYLANTHRANILATE; ChEBI 16803; BiGG acanth

Formed in:
- O2 + 2-Methylquinoline-3,4-diol => H+ + CO + N-Acetylanthranilate (rxn03495, EC 1.13.11.48)
- O2 + 3-Hydroxy-2-methyl-1H-quinolin-4-one <=> CO + N-Acetylanthranilate (rxn03986)
- Acetyl-CoA + Anthranilate <=> CoA + N-Acetylanthranilate (rxn08034, EC 2.3.1.118)
- Vasicine => L-Aspartate + N-Acetylanthranilate (rxn12123)